chelidonine
Homo sapiens, Comparative Toxicogenomics Database, MeSH C062047

Chelidonine affects the expression of mRNA:
- BAX, BCL2, DAPK1 (PMID 25265580)

Chelidonine results in increased activity of protein:
- HSF1 (PMID 34170685)

Chelidonine results in decreased expression of protein:
- MAPT (PMID 16930453)

Chelidonine results in decreased activity of protein:
- TERT (PMID 25265580)

Chelidonine results in decreased expression of mRNA:
- TERT (PMID 25265580)

Interactions in context:
- CYP1A2 protein results in increased metabolism of chelidonine (PMID 31102647)
- [CYP1A2 protein results in increased metabolism of chelidonine] which results in increased abundance of Glutathione analog (PMID 31102647)
- CYP2C19 protein results in increased metabolism of chelidonine (PMID 31102647)
- [CYP2C19 protein results in increased metabolism of chelidonine] which results in increased abundance of Glutathione analog (PMID 31102647)
- CYP2D6 protein results in increased metabolism of chelidonine (PMID 31102647)
- [CYP2D6 protein results in increased metabolism of chelidonine] which results in increased abundance of Glutathione analog (PMID 31102647)
- CYP3A4 protein results in increased metabolism of chelidonine (PMID 31102647)
- [CYP3A4 protein results in increased metabolism of chelidonine] which results in increased abundance of Glutathione analog (PMID 31102647)

Effects on cell and tissue processes:
- chelidonine results in increased apoptotic DNA fragmentation, in MCF-7 Cells (PMID 25265580)
- chelidonine results in increased apoptotic process, in MCF-7 Cells (PMID 25265580)
- chelidonine results in increased autophagy, in MCF-7 Cells (PMID 25265580)
- chelidonine results in increased cellular senescence, in MCF-7 Cells (PMID 25265580)
